EC 2.4.1.281: 4-O-beta-D-mannosyl-D-glucose phosphorylase (BRENDA)
MetaCyc pathways: beta-(1,4)-mannan degradation; beta-1,4-D-mannosyl-N-acetyl-D-glucosamine degradation

Protein in Ruminococcus albus: Rumal_0099 (E6UBR9), Rumal_0852 (E6UIS7) [Kawahara 2012]; Rumal_0852 (E6UIS7) [Ye 2016]
Reaction and mechanism in Ruminococcus albus: 4-O-beta-D-mannopyranosyl-D-glucopyranose + phosphate = D-glucose + alpha-D-mannose 1-phosphate (sequential Bi Bi mechanism) [Kawahara 2012]
Natural substrates and products in Ruminococcus albus: 4-O-beta-D-mannopyranosyl-D-glucopyranose + phosphate <=> D-glucose + alpha-D-mannose 1-phosphate [Kawahara 2012]; 6-deoxy-6-fluoro-D-glucose + alpha-D-mannose 1-phosphate -> 4-O-beta-D-mannopyranosyl-6-deoxy-6-fluoro-D-glucopyranose + phosphate [Kawahara 2012]; 6-deoxy-D-glucose + alpha-D-mannose 1-phosphate -> 4-O-beta-D-mannopyranosyl-6-deoxy-D-glucopyranose + phosphate [Kawahara 2012]; D-glucose + alpha-D-mannose 1-phosphate <=> 4-O-beta-D-mannopyranosyl-D-glucopyranose + phosphate [Kawahara 2012]; laminaribiose + alpha-D-mannose 1-phosphate -> ? + phosphate [Kawahara 2012]
Substrates and products in Ruminococcus albus: 1,5-anhydro-D-glucitol + alpha-D-mannose 1-phosphate <=> 4-O-beta-D-mannopyranosyl-1,5-anhydro-D-glucitol + phosphate [Kawahara 2012]; 2-deoxy-2-fluoro-D-glucose + alpha-D-mannose 1-phosphate <=> 4-O-beta-D-mannopyranosyl-2-deoxy-2-fluoro-D-glucopyranose + phosphate [Kawahara 2012]; 2-deoxy-D-glucose + alpha-D-mannose 1-phosphate <=> 4-O-beta-D-mannopyranosyl-2-deoxy-D-glucopyranose + phosphate [Kawahara 2012]; 3-deoxy-3-fluoro-D-glucose + alpha-D-mannose 1-phosphate <=> 4-O-beta-D-mannopyranosyl-3-deoxy-3-fluoro-D-glucopyranose + phosphate [Kawahara 2012]; 3-O-methyl-D-glucose + alpha-D-mannose 1-phosphate <=> 4-O-beta-D-mannopyranosyl-3-O-methyl-D-glucopyranose + phosphate [Kawahara 2012]; cellobiose + alpha-D-mannose 1-phosphate <=> ? + phosphate [Kawahara 2012]; D-allose + alpha-D-mannose 1-phosphate <=> 4-O-beta-D-mannopyranosyl-D-allose + phosphate [Kawahara 2012]; D-mannose + alpha-D-mannose 1-phosphate <=> 4-O-beta-D-mannopyranosyl-D-mannopyranose + phosphate [Kawahara 2012]; gentiobiose + alpha-D-mannose 1-phosphate <=> ? + phosphate [Kawahara 2012]; laminaribiose + alpha-D-mannose 1-phosphate <=> ? + phosphate [Kawahara 2012]; maltose + alpha-D-mannose 1-phosphate <=> ? + phosphate [Kawahara 2012]; methyl alpha-D-glucoside + alpha-D-mannose 1-phosphate <=> methyl [4-O-beta-D-mannopyranosyl]-alpha-D-glucoside + phosphate [Kawahara 2012]; methyl beta-D-glucoside + alpha-D-mannose 1-phosphate <=> methyl [4-O-beta-D-mannopyranosyl]-beta-D-glucopyranoside + phosphate [Kawahara 2012]; The enzyme also catalyzes the reaction of beta-1,4-mannooligosaccharide phosphorylase [Kawahara 2012]; N,N'-diacetylchitobiose + alpha-D-mannose 1-phosphate <=> ? + phosphate [Kawahara 2012]; N-acetyl-D-glucosamine + alpha-D-mannose 1-phosphate <=> 4-O-beta-D-mannopyranosyl-N-acetyl-D-glucosamine + phosphate [Kawahara 2012]; sophorose + alpha-D-mannose 1-phosphate <=> ? + phosphate [Kawahara 2012]; D-glucose + alpha-D-mannose 1-phosphate -> 4-O-beta-D-mannopyranosyl-D-glucopyranose + phosphate [Ye 2016]
Inhibitors (-) in Ruminococcus albus: alpha-D-mannose 1-phosphate (competitive; competitive) [Kawahara 2012]; cellobiose [Kawahara 2012]
KM in Ruminococcus albus: 0.304 mM for 4-O-beta-D-mannopyranosyl-D-glucopyranose (pH 6.5, 37°C, phosphorolytic reaction, cosubstrate phosphate) [Kawahara 2012]; 0.324 mM for alpha-D-mannose 1-phosphate (pH 6.5, 37°C, synthetic reaction, cosubstrate D-glucose) [Kawahara 2012]; 0.444 mM for phosphate (pH 6.5, 37°C, phosphorolytic reaction, cosubstrate 4-O-beta-D-mannopyranosyl-D-glucopyranose) [Kawahara 2012]; 5.34 mM for phosphate (pH 6.5, 37°C, phosphorolytic reaction, cosubstrate 4-O-beta-D-mannopyranosyl-D-glucopyranose) [Kawahara 2012]; 5.8 mM for alpha-D-mannose 1-phosphate (pH 6.5, 37°C, synthetic reaction, cosubstrate D-glucose) [Kawahara 2012]; 6.14 mM for D-allose (apparent value, pH 6.5, 37°C, synthetic reaction, cosubstrate alpha-D-mannose 1-phosphate) [Kawahara 2012]; 6.44 mM for 3-deoxy-3-fluoro-D-glucose (apparent value, pH 6.5, 37°C, synthetic reaction, cosubstrate alpha-D-mannose 1-phosphate) [Kawahara 2012]; 7.82 mM for 3-O-methyl-D-glucose (apparent value, pH 6.5, 37°C, synthetic reaction, cosubstrate alpha-D-mannose 1-phosphate) [Kawahara 2012]; 22.2 mM for cellobiose (apparent value, pH 6.5, 37°C, synthetic reaction, cosubstrate alpha-D-mannose 1-phosphate) [Kawahara 2012]; 27.7 mM for 4-O-beta-D-mannopyranosyl-D-glucopyranose (pH 6.5, 37°C, phosphorolytic reaction, cosubstrate phosphate) [Kawahara 2012]; 29.1 mM for laminaribiose (apparent value, pH 6.5, 37°C, synthetic reaction, cosubstrate alpha-D-mannose 1-phosphate) [Kawahara 2012]; 38.2 mM for D-glucose (pH 6.5, 37°C, synthetic reaction, cosubstrate alpha-D-mannose 1-phosphate) [Kawahara 2012]; 45.6 mM for D-mannose (apparent value, pH 6.5, 37°C, synthetic reaction, cosubstrate alpha-D-mannose 1-phosphate) [Kawahara 2012]; 48.7 mM for 2-deoxy-2-fluoro-D-glucose (apparent value, pH 6.5, 37°C, synthetic reaction, cosubstrate alpha-D-mannose 1-phosphate) [Kawahara 2012]; 49.8 mM for sophorose (apparent value, pH 6.5, 37°C, synthetic reaction, cosubstrate alpha-D-mannose 1-phosphate) [Kawahara 2012]; 49.9 mM for N,N'-diacetylchitobiose (apparent value, pH 6.5, 37°C, synthetic reaction, cosubstrate alpha-D-mannose 1-phosphate) [Kawahara 2012]; 50.4 mM for maltose (apparent value, pH 6.5, 37°C, synthetic reaction, cosubstrate alpha-D-mannose 1-phosphate) [Kawahara 2012]; 60.8 mM for gentiobiose (apparent value, pH 6.5, 37°C, synthetic reaction, cosubstrate alpha-D-mannose 1-phosphate) [Kawahara 2012]; 79.2 mM for 1,5-anhydro-D-glucitol (apparent value, pH 6.5, 37°C, synthetic reaction, cosubstrate alpha-D-mannose 1-phosphate) [Kawahara 2012]
KM in Ruminococcus albus: 85.2 mM for methyl beta-D-glucoside (apparent value, pH 6.5, 37°C, synthetic reaction, cosubstrate alpha-D-mannose 1-phosphate) [Kawahara 2012]; 85.3 mM for methyl alpha-D-glucoside (apparent value, pH 6.5, 37°C, synthetic reaction, cosubstrate alpha-D-mannose 1-phosphate) [Kawahara 2012]; 90.7 mM for 2-deoxy-D-glucose (apparent value, pH 6.5, 37°C, synthetic reaction, cosubstrate alpha-D-mannose 1-phosphate) [Kawahara 2012]; 107 mM for N-acetyl-D-glucosamine (apparent value, pH 6.5, 37°C, synthetic reaction, cosubstrate alpha-D-mannose 1-phosphate) [Kawahara 2012]; 119 mM for 6-deoxy-D-glucose (pH 6.5, 37°C, synthetic reaction, cosubstrate alpha-D-mannose 1-phosphate) [Kawahara 2012]; 156 mM for 6-deoxy-6-fluoro-D-glucose (pH 6.5, 37°C, synthetic reaction, cosubstrate alpha-D-mannose 1-phosphate) [Kawahara 2012]; 172 mM for D-glucose (apparent value, pH 6.5, 37°C, synthetic reaction, cosubstrate alpha-D-mannose 1-phosphate) [Kawahara 2012]; 2.41 mM for alpha-D-mannose 1-phosphate (wild-type, pH 6.5, 37°C) [Ye 2016]; 25.9 mM for D-glucose (wild-type, pH 6.5, 37°C) [Ye 2016]; 36.5 mM for alpha-D-mannose 1-phosphate (mutant H245A, pH 6.5, 37°C) [Ye 2016]; 319 mM for D-glucose (mutant H245A, pH 6.5, 37°C) [Ye 2016]
kcat in Ruminococcus albus: 0.667 s-1 for D-allose (apparent value, pH 6.5, 37°C, synthetic reaction, cosubstrate alpha-D-mannose 1-phosphate) [Kawahara 2012]; 0.763 s-1 for 3-O-methyl-D-glucose (apparent value, pH 6.5, 37°C, synthetic reaction, cosubstrate alpha-D-mannose 1-phosphate) [Kawahara 2012]; 0.94 s-1 for 3-deoxy-3-fluoro-D-glucose (apparent value, pH 6.5, 37°C, synthetic reaction, cosubstrate alpha-D-mannose 1-phosphate) [Kawahara 2012]; 5.07 s-1 for maltose (apparent value, pH 6.5, 37°C, synthetic reaction, cosubstrate alpha-D-mannose 1-phosphate) [Kawahara 2012]; 5.12 s-1 for D-mannose (apparent value, pH 6.5, 37°C, synthetic reaction, cosubstrate alpha-D-mannose 1-phosphate) [Kawahara 2012]; 5.71 s-1 for 2-deoxy-2-fluoro-D-glucose (apparent value, pH 6.5, 37°C, synthetic reaction, cosubstrate alpha-D-mannose 1-phosphate) [Kawahara 2012]; 6.34 s-1 for N,N'-diacetylchitobiose (apparent value, pH 6.5, 37°C, synthetic reaction, cosubstrate alpha-D-mannose 1-phosphate) [Kawahara 2012]; 11.6 s-1 for laminaribiose (apparent value, pH 6.5, 37°C, synthetic reaction, cosubstrate alpha-D-mannose 1-phosphate) [Kawahara 2012]; 11.7 s-1 for 2-deoxy-D-glucose (apparent value, pH 6.5, 37°C, synthetic reaction, cosubstrate alpha-D-mannose 1-phosphate) [Kawahara 2012]; 13.8 s-1 for sophorose (apparent value, pH 6.5, 37°C, synthetic reaction, cosubstrate alpha-D-mannose 1-phosphate) [Kawahara 2012]; 15.8 s-1 for N-acetyl-D-glucosamine (apparent value, pH 6.5, 37°C, synthetic reaction, cosubstrate alpha-D-mannose 1-phosphate) [Kawahara 2012]; 17.5 s-1 for 4-O-beta-D-mannopyranosyl-D-glucopyranose (pH 6.5, 37°C, phosphorolytic reaction, cosubstrate phosphate) [Kawahara 2012]; 20.2 s-1 for cellobiose (apparent value, pH 6.5, 37°C, synthetic reaction, cosubstrate alpha-D-mannose 1-phosphate) [Kawahara 2012]; 20.7 s-1 for 1,5-anhydro-D-glucitol (apparent value, pH 6.5, 37°C, synthetic reaction, cosubstrate alpha-D-mannose 1-phosphate) [Kawahara 2012]; 20.7 s-1 for methyl alpha-D-glucoside (apparent value, pH 6.5, 37°C, synthetic reaction, cosubstrate alpha-D-mannose 1-phosphate) [Kawahara 2012]; 26.1 s-1 for gentiobiose (apparent value, pH 6.5, 37°C, synthetic reaction, cosubstrate alpha-D-mannose 1-phosphate) [Kawahara 2012]; 34.5 s-1 for D-glucose (apparent value, pH 6.5, 37°C, synthetic reaction, cosubstrate alpha-D-mannose 1-phosphate) [Kawahara 2012]; 35.2 s-1 for methyl beta-D-glucoside (apparent value, pH 6.5, 37°C, synthetic reaction, cosubstrate alpha-D-mannose 1-phosphate) [Kawahara 2012]
kcat in Ruminococcus albus: 42 s-1 for 6-deoxy-6-fluoro-D-glucose (pH 6.5, 37°C, synthetic reaction, cosubstrate alpha-D-mannose 1-phosphate) [Kawahara 2012]; 45.1 s-1 for D-glucose (pH 6.5, 37°C, synthetic reaction, cosubstrate alpha-D-mannose 1-phosphate) [Kawahara 2012]; 83.3 s-1 for 4-O-beta-D-mannopyranosyl-D-glucopyranose (pH 6.5, 37°C, phosphorolytic reaction, cosubstrate phosphate) [Kawahara 2012]; 177 s-1 for 6-deoxy-D-glucose (pH 6.5, 37°C, synthetic reaction, cosubstrate alpha-D-mannose 1-phosphate) [Kawahara 2012]; 2.76 s-1 for alpha-D-mannose 1-phosphate (mutant H245A, pH 6.5, 37°C) [Ye 2016]; 19.3 s-1 for D-glucose (mutant H245A, pH 6.5, 37°C) [Ye 2016]; 52.1 s-1 for alpha-D-mannose 1-phosphate (wild-type, pH 6.5, 37°C) [Ye 2016]; 126 s-1 for D-glucose (wild-type, pH 6.5, 37°C) [Ye 2016]
kcat/KM in Ruminococcus albus: 0.0976 mM-1 s-1 for 3-O-methyl-D-glucose (apparent value, pH 6.5, 37°C, synthetic reaction, cosubstrate alpha-D-mannose 1-phosphate) [Kawahara 2012]; 0.101 mM-1 s-1 for maltose (apparent value, pH 6.5, 37°C, synthetic reaction, cosubstrate alpha-D-mannose 1-phosphate) [Kawahara 2012]; 0.109 mM-1 s-1 for D-allose (apparent value, pH 6.5, 37°C, synthetic reaction, cosubstrate alpha-D-mannose 1-phosphate) [Kawahara 2012]; 0.112 mM-1 s-1 for D-mannose (apparent value, pH 6.5, 37°C, synthetic reaction, cosubstrate alpha-D-mannose 1-phosphate) [Kawahara 2012]; 0.117 mM-1 s-1 for 2-deoxy-2-fluoro-D-glucose (apparent value, pH 6.5, 37°C, synthetic reaction, cosubstrate alpha-D-mannose 1-phosphate) [Kawahara 2012]; 0.127 mM-1 s-1 for N,N'-diacetylchitobiose (apparent value, pH 6.5, 37°C, synthetic reaction, cosubstrate alpha-D-mannose 1-phosphate) [Kawahara 2012]; 0.129 mM-1 s-1 for 2-deoxy-D-glucose (apparent value, pH 6.5, 37°C, synthetic reaction, cosubstrate alpha-D-mannose 1-phosphate) [Kawahara 2012]; 0.146 mM-1 s-1 for 3-deoxy-3-fluoro-D-glucose (apparent value, pH 6.5, 37°C, synthetic reaction, cosubstrate alpha-D-mannose 1-phosphate) [Kawahara 2012]; 0.148 mM-1 s-1 for N-acetyl-D-glucosamine (apparent value, pH 6.5, 37°C, synthetic reaction, cosubstrate alpha-D-mannose 1-phosphate) [Kawahara 2012]; 0.201 mM-1 s-1 for D-glucose (apparent value, pH 6.5, 37°C, synthetic reaction, cosubstrate alpha-D-mannose 1-phosphate) [Kawahara 2012]; 0.236 mM-1 s-1 for methyl alpha-D-glucoside (apparent value, pH 6.5, 37°C, synthetic reaction, cosubstrate alpha-D-mannose 1-phosphate) [Kawahara 2012]; 0.261 mM-1 s-1 for 1,5-anhydro-D-glucitol (apparent value, pH 6.5, 37°C, synthetic reaction, cosubstrate alpha-D-mannose 1-phosphate) [Kawahara 2012]; 0.269 mM-1 s-1 for 6-deoxy-6-fluoro-D-glucose (pH 6.5, 37°C, synthetic reaction, cosubstrate alpha-D-mannose 1-phosphate) [Kawahara 2012]; 0.277 mM-1 s-1 for sophorose (apparent value, pH 6.5, 37°C, synthetic reaction, cosubstrate alpha-D-mannose 1-phosphate) [Kawahara 2012]; 0.399 mM-1 s-1 for laminaribiose (apparent value, pH 6.5, 37°C, synthetic reaction, cosubstrate alpha-D-mannose 1-phosphate) [Kawahara 2012]; 0.413 mM-1 s-1 for methyl beta-D-glucoside (apparent value, pH 6.5, 37°C, synthetic reaction, cosubstrate alpha-D-mannose 1-phosphate) [Kawahara 2012]; 0.429 mM-1 s-1 for gentiobiose (apparent value, pH 6.5, 37°C, synthetic reaction, cosubstrate alpha-D-mannose 1-phosphate) [Kawahara 2012]
kcat/KM in Ruminococcus albus: 0.91 mM-1 s-1 for cellobiose (apparent value, pH 6.5, 37°C, synthetic reaction, cosubstrate alpha-D-mannose 1-phosphate) [Kawahara 2012]; 1.49 mM-1 s-1 for 6-deoxy-D-glucose (pH 6.5, 37°C, synthetic reaction, cosubstrate alpha-D-mannose 1-phosphate) [Kawahara 2012]; 0.061 mM-1 s-1 for D-glucose (mutant H245A, pH 6.5, 37°C) [Ye 2016]; 0.076 mM-1 s-1 for alpha-D-mannose 1-phosphate (mutant H245A, pH 6.5, 37°C) [Ye 2016]; 4.86 mM-1 s-1 for D-glucose (wild-type, pH 6.5, 37°C) [Ye 2016]; 21.6 mM-1 s-1 for alpha-D-mannose 1-phosphate (wild-type, pH 6.5, 37°C) [Ye 2016]
Localisation in Ruminococcus albus: cytoplasm [Kawahara 2012]
Variants in Ruminococcus albus: H245A (1.47% of wild-type phosphorolytic activity) [Ye 2016]
Subunits in Ruminococcus albus: homodimer (2 * 45000, SDS-PAGE, 4 * 43646, amino acid sequence) [Kawahara 2012]; homohexamer (6 * 38000, SDS-PAGE, 4 * 37823, amino acid sequence) [Kawahara 2012]
Molecular weight in Ruminococcus albus: 37823 Da (6 * 38000, SDS-PAGE, 4 * 37823, amino acid sequence) [Kawahara 2012]; 38000 Da (6 * 38000, SDS-PAGE, 4 * 37823, amino acid sequence) [Kawahara 2012]; 43646 Da (2 * 45000, SDS-PAGE, 4 * 43646, amino acid sequence) [Kawahara 2012]; 45000 Da (2 * 45000, SDS-PAGE, 4 * 43646, amino acid sequence) [Kawahara 2012]; 80000 Da (gel filtration) [Kawahara 2012]; 209000 Da (gel filtration) [Kawahara 2012]
pH optimum in Ruminococcus albus: 6.5 [Kawahara 2012]
Temperature optimum in Ruminococcus albus: 45 °C [Kawahara 2012]; 50 °C [Kawahara 2012]
pH stability in Ruminococcus albus: 3.5-9.5 (4°C, 24 h stable) [Kawahara 2012]; 4.5-10.5 (4°C, 24 h stable) [Kawahara 2012]
Thermal stability in Ruminococcus albus: 40 °C (stable up to) [Kawahara 2012]; 45 °C (stable up to) [Kawahara 2012]
Crystal structure in Ruminococcus albus: crystal structure with/without 4-O-beta-D-mannosyl-D-glucose. His245 of loop 3 forms a hydrogen-bond network with the substrate through a water molecule, and is indispensible for substrate binding [Ye 2016]
Cloning in Ruminococcus albus: expressed in Escherichia coli BL21 [Kawahara 2012]
Names used in Ruminococcus albus: RaMp1 [Kawahara 2012]; RaMp2 [Kawahara 2012]; MP1 [Ye 2016]; Rumal_0852 [Ye 2016]

Protein in Bacteroides fragilis: BF0772 (Q5LH68) [Senoura 2011, Nakae 2013]
Natural substrates and products in Bacteroides fragilis: 4-O-beta-D-mannopyranosyl-D-glucopyranose + phosphate <=> D-glucose + alpha-D-mannose 1-phosphate (phosphorolysis reaction) [Senoura 2011]
Substrates and products in Bacteroides fragilis: no substrates are 4-O-beta-D-xylopyranosyl-D-xylose, sophorose, sucrose, laminaribiose, cellobiose, lactose, epilactose, 4-O-beta-D-mannopyranosyl-D-mannose, gentiobiose, kojibiose, nigerose, maltose, isomaltose. [Senoura 2011]
KM in Bacteroides fragilis: 2 mM for phosphate (pH 7.5, 30°C) [Senoura 2011]; 8.3 mM for 4-O-beta-D-mannopyranosyl-D-glucopyranose (pH 7.5, 30°C) [Senoura 2011]
kcat in Bacteroides fragilis: 24.8 s-1 for phosphate (pH 7.5, 30°C) [Senoura 2011]; 42.2 s-1 for 4-O-beta-D-mannopyranosyl-D-glucopyranose (pH 7.5, 30°C) [Senoura 2011]
kcat/KM in Bacteroides fragilis: 5.1 mM-1 s-1 for 4-O-beta-D-mannopyranosyl-D-glucopyranose (pH 7.5, 30°C) [Senoura 2011]; 12.4 mM-1 s-1 for phosphate (pH 7.5, 30°C) [Senoura 2011]
Specific activity in Bacteroides fragilis: 28.5 µmol/min/mg (pH 7.5, 30°C) [Senoura 2011]
Localisation in Bacteroides fragilis: cytosol [Senoura 2011]
Molecular weight in Bacteroides fragilis: 43890 Da (calculated from amino acid sequence) [Senoura 2011]
pH optimum in Bacteroides fragilis: 7 [Senoura 2011]
Temperature optimum in Bacteroides fragilis: 50 °C [Senoura 2011]
Crystal structure in Bacteroides fragilis: to 1.68 A resolution. The enzyme shows a homohexameric structure, which is formed by using two helices attached to the N-terminus and C-terminus as a tab for sticking between subunits. In complexes with substrates, 4-O-beta-D-mannosyl-D-glucose and phosphate, and the product D-mannose-1-phosphate the structures reveal that the invariant residue Asp131, is supposed to be the general acid/base, does not exist close to the glycosidic Glc-O4 atom, which should be protonated in the catalytic reaction [Nakae 2013]
Cloning in Bacteroides fragilis: expression in Escherichia coli [Senoura 2011]
Names used in Bacteroides fragilis: BF0772 [Nakae 2013]

Protein in Rhodothermus marinus: studied in [Jaito 2014]
Reaction and mechanism in Rhodothermus marinus: 4-O-beta-D-mannopyranosyl-D-glucopyranose + phosphate = D-glucose + alpha-D-mannose 1-phosphate (sequential bi-bi mechanism involving ternary complex formation) [Jaito 2014]
Substrates and products in Rhodothermus marinus: 1,5-anhydro-D-glucitol + alpha-D-mannose 1-phosphate <=> ? + phosphate [Jaito 2014]; 4-O-beta-D-mannopyranosyl-D-glucopyranose + phosphate <=> D-glucose + alpha-D-mannose 1-phosphate [Jaito 2014]; 6-deoxy-D-glucose + alpha-D-mannose 1-phosphate <=> 4-O-beta-D-mannopyranosyl-6-deoxy-D-glucopyranose + phosphate [Jaito 2014]; D-glucose + alpha-D-mannose 1-phosphate <=> 4-O-beta-D-mannopyranosyl-D-glucopyranose + phosphate [Jaito 2014]; D-xylose + alpha-D-mannose 1-phosphate <=> 4-O-beta-D-mannopyranosyl-D-xylopyranose + phosphate [Jaito 2014]; methyl beta-D-glucoside + alpha-D-mannose 1-phosphate <=> methyl [4-O-beta-D-mannopyranosyl]-beta-D-glucopyranoside + phosphate [Jaito 2014]
Expression in Rhodothermus marinus: up-regulated (expression is increased in presence of Konjac glucomannan) [Jaito 2014]
Subunits in Rhodothermus marinus: multimer (x * 45000, SDS-PAGE) [Jaito 2014]
Molecular weight in Rhodothermus marinus: 45000 Da (x * 45000, SDS-PAGE) [Jaito 2014]; 222000 Da (PAGE) [Jaito 2014]
pH optimum in Rhodothermus marinus: 6.5 [Jaito 2014]
Temperature optimum in Rhodothermus marinus: 75 °C [Jaito 2014]
pH stability in Rhodothermus marinus: 5.5-8.3 [Jaito 2014]
Thermal stability in Rhodothermus marinus: 80 °C (stable below) [Jaito 2014]

Protein in Ruminococcus albus NE1: Rumal_0099 (E6UBR9), Rumal_0852 (E6UIS7) [Kawahara 2012]
Natural substrates and products in Ruminococcus albus NE1: 4-O-beta-D-mannopyranosyl-D-glucopyranose + phosphate <=> D-glucose + alpha-D-mannose 1-phosphate [Kawahara 2012]; 6-deoxy-6-fluoro-D-glucose + alpha-D-mannose 1-phosphate -> 4-O-beta-D-mannopyranosyl-6-deoxy-6-fluoro-D-glucopyranose + phosphate [Kawahara 2012]; 6-deoxy-D-glucose + alpha-D-mannose 1-phosphate -> 4-O-beta-D-mannopyranosyl-6-deoxy-D-glucopyranose + phosphate [Kawahara 2012]; D-glucose + alpha-D-mannose 1-phosphate <=> 4-O-beta-D-mannopyranosyl-D-glucopyranose + phosphate [Kawahara 2012]; laminaribiose + alpha-D-mannose 1-phosphate -> ? + phosphate [Kawahara 2012]
Substrates and products in Ruminococcus albus NE1: 1,5-anhydro-D-glucitol + alpha-D-mannose 1-phosphate <=> 4-O-beta-D-mannopyranosyl-1,5-anhydro-D-glucitol + phosphate [Kawahara 2012]; laminaribiose + alpha-D-mannose 1-phosphate <=> ? + phosphate [Kawahara 2012]; The enzyme also catalyzes the reaction of beta-1,4-mannooligosaccharide phosphorylase [Kawahara 2012]

Protein in Ruminococcus albus DSM 20455: Rumal_0852 (E6UIS7) [Ye 2016]
Substrates and products in Ruminococcus albus DSM 20455: D-glucose + alpha-D-mannose 1-phosphate -> 4-O-beta-D-mannopyranosyl-D-glucopyranose + phosphate [Ye 2016]

Protein in Bacteroides fragilis DSM 2151: BF0772 (Q5LH68) [Nakae 2013]

References:
[Senoura 2011] Senoura, T.; Ito, S.; Taguchi, H.; Higa, M.; Hamada, S.; Matsui, H.; Ozawa, T.; Jin, S.; Watanabe, J.; Wasaki, J.; Ito, S. New microbial mannan catabolic pathway that involves a novel mannosylglucose phosphorylase (2011), Biochem. Biophys. Res. Commun., 408, 701-716.
[Kawahara 2012] Kawahara, R.; Saburi, W.; Odaka, R.; Taguchi, H.; Ito, S.; Mori, H.; Matsui, H. Metabolic mechanism of mannan in a ruminal bacterium, Ruminococcus albus, involving two mannoside phosphorylases and cellobiose 2-epimerase: discovery of a new carbohydrate phosphorylase, beta-1,4-mannooligosaccharide phosphorylase (2012), J. Biol. Chem., 287, 42389-42399.
[Jaito 2014] Jaito, N.; Saburi, W.; Odaka, R.; Kido, Y.; Hamura, K.; Nishimoto, M.; Kitaoka, M.; Matsui, H.; Mori, H. Characterization of a thermophilic 4-O-beta-D-mannosyl-D-glucose phosphorylase from Rhodothermus marinus (2014), Biosci. Biotechnol. Biochem., 78, 263-270.
[Ye 2016] Ye, Y.; Saburi, W.; Odaka, R.; Kato, K.; Sakurai, N.; Komoda, K.; Nishimoto, M.; Kitaoka, M.; Mori, H.; Yao, M. Structural insights into the difference in substrate recognition of two mannoside phosphorylases from two GH130 subfamilies (2016), FEBS Lett., 590, 828-837.
[Nakae 2013] Nakae, S.; Ito, S.; Higa, M.; Senoura, T.; Wasaki, J.; Hijikata, A.; Shionyu, M.; Ito, S.; Shirai, T. Structure of novel enzyme in mannan biodegradation process 4-O-beta-D-mannosyl-D-glucose phosphorylase MGP (2013), J. Mol. Biol., 425, 4468-4478.